Automatic matches of the figure's words to Homo sapiens gene names (unchecked): IFNAR1, TYK2, FOS, IRF2, IFNAR2, JAK1, JAK2, IFNGR1, IFNGR2, IL10RB, BST2, BISPR
Automatic matches of the figure's words to Mus musculus gene names (unchecked): Ifnar1, Tyk2, Fos, Irf2, Irf9, Stat1, Stat2, Ifnar2, Jak1, Jak2, Ifngr1, Ifngr2, Il10rb, Bst2, Loricrin

Caption: ISGs production via interferon stimulation. The depiction of the downstream signaling pathway changes that occur when the 3 types of interferon receptors bind the corresponding IFN ligands. IFN-I can induce changes in the downstream gene transcription levels via the MAPK/Fos, JAK1-TYK2/ISGF3, and JAK1-TYK2/GAF pathways, with IRF2 serving as a negative regulator of the ISGF3 pathway. IFN-II induces changes in the downstream gene-transcriptional regulation via the JAK1-TYK2/ISGF3 and JAK1-JAK2/GAF pathways. IFN-III produces the downstream gene expression changes via the JAK1-TYK2/ISGF3 pathway. These genes can also be lncRNA, and the current experiments directly or indirectly demonstrated the signaling pathways that upregulate the corresponding lncRNA, mainly through the JAK1/STAT1 pathway, resulting in the production of further biological effects.
Paper: When does hepatitis B virus meet long-stranded noncoding RNAs?. Bingxin Lei, et al. Front Microbiol. 2022;13:962186. PMC9479684, F3
Pathway figure: When does hepatitis B virus meet long-stranded noncoding RNAs?
